Pathway figure: Ras signaling complex controls the RasC-TORC2 pathway and directed cell migration
Paper: A Ras signaling complex controls the RasC-TORC2 pathway and directed cell migration. Pascale G. Charest, et al. Dev Cell. ;18(5):737-749. PMC2893887, F7

Caption: Chemoattractant stimulation promotes the F-actin-dependent recruitment of the Sca1 complex to the plasma membrane and the subsequent activation of the RasC-TORC2-PKB/PKBR1 pathway at the leading edge of chemotaxing cells. This signaling pathway controls cAMP production and leads to modulation of the F-actin cytoskeleton, thereby regulating signal relay and cell motility, respectively. The RasG-PI3K pathway appears to regulate F-actin, ACA (via CRAC), and PKB independently of the RasC-TORC2 pathway, and other regulators and/or Ras proteins control TORC2 activity in addition to RasC. It is also possible that RasC has other effectors. TORC2 and PKB/PKBR1 regulate RasC activity in a negative feedback fashion that involves regulation of the Sca1 complex’s localization through phosphorylation of Sca1. PP2A seems to be necessary for the function of the Sca1 complex, possibly for the dynamic regulation of the complex by phosphorylation.
